A compound

Properties
Formula: C16H18O4
Exact mass: 274.1205
Mol weight: 274.31

Classification
Lipids > PK  Polyketides > PK13 Aromatic polyketides > PK1309 Diphenyl ethers, biphenyls, dibenzyls and stilbenes
Phytochemical compounds > Shikimate / acetate-malonate pathway derived compounds > Stilbenoids > Bibenzyls

The compound described above: 4,4'-Dihydroxy-3,5-dimethoxydihydrostilbene
KEGG compound C10256

Cross-references
CAS: 39499-96-2
PubChem: 12442
LIPIDMAPS: LMPK13090036
KNApSAcK: C00002880
NIKKAJI: J2.360.277F
